32-hydroxy-24,25-dihydrolanosterol
Cricetulus griseus, Comparative Toxicogenomics Database, MeSH C050483

32-hydroxy-24,25-dihydrolanosterol results in decreased activity of protein:
- HMGCR (PMID 12617470)

Effects on cell and tissue processes:
- 32-hydroxy-24,25-dihydrolanosterol results in decreased sterol biosynthetic process, in Lung, Cell Line (PMID 12617470)
